Organism: Mus musculus

Ligands in cell-cell communication lists:
5-HT-DOPA (made or released through Ddc): listed by CellChatDB v2; SerotoninDopamin signalling; non-protein signaling
Adcyap1 (Pituitary adenylate cyclase-activating polypeptide): listed by NicheNet v1; predicted
Adm (Pro-adrenomedullin): listed by NicheNet v1; predicted
Adm2 (Protein ADM2): listed by NicheNet v1; predicted
Avp (Vasopressin-neurophysin 2-copeptin): listed by NicheNet v1; predicted
Calca (Calcitonin gene-related peptide 1): listed by NicheNet v1; predicted
Calcb (Calcitonin gene-related peptide 2): listed by NicheNet v1; predicted
Cga (Glycoprotein hormones alpha chain): listed by NicheNet v1; predicted
Crh (Corticotropin-releasing hormone): listed by NicheNet v1; predicted
DA (made or released through Th+Ddc+Slc18a1+Slc18a2): listed by NeuronChatDB; Neurotransmitter
Ddc+Slc18a1: listed by CellChatDB v2; Dopamine signalling; non-protein signaling; PMID 33750903, 35679960, 15521361
Ddc+Slc18a2: listed by CellChatDB v2; Dopamine signalling; non-protein signaling; PMID 33750903, 35679960, 15521361
Ddc+Slc6a3: listed by CellChatDB v2; Dopamine signalling; non-protein signaling; PMID 33750903, 35679960, 15521361
Dopamine: listed by MEBOCOST; metabolite receptor; PMID 10578238, 12047334
Fshb (Follitropin subunit beta): listed by NicheNet v1; predicted
Gcg (Pro-glucagon): listed by NicheNet v1; predicted
Ghrh (Somatoliberin): listed by NicheNet v1; predicted
Gip (Gastric inhibitory polypeptide): listed by NicheNet v1; predicted
Iapp (Islet amyloid polypeptide): listed by NicheNet v1; predicted
Insl3 (Insulin-like 3): listed by NicheNet v1; predicted
Lhb (Lutropin subunit beta): listed by NicheNet v1; predicted
Pomc (Pro-opiomelanocortin): listed by NicheNet v1; predicted
Pth (Parathyroid hormone): listed by NicheNet v1; predicted
Pthlh (Parathyroid hormone-related protein): listed by NicheNet v1; predicted
Rln1 (Prorelaxin 1): listed by NicheNet v1; predicted
Rln3 (Relaxin-3): listed by NicheNet v1; predicted
Sct (Secretin): listed by NicheNet v1; predicted
Serotonin: listed by MEBOCOST; metabolite receptor
Tshb (Thyrotropin subunit beta): listed by NicheNet v1; predicted
Vip (VIP peptides): listed by NicheNet v1; predicted

Receptor: Drd5
Protein name: Dopamine receptor D5